Reaction: H2O + Ubiquitin fused C-terminal to tryptophan <-> Ubiquitin + Tryptophan (SABIO-RK)
MetaNetX Reaction: MNXR131883

Homo sapiens: ubiquitinyl hydrolase 1 (EC 3.4.19.12), UCHL1 (P09936). Source: Substrate Recognition and Catalysis by UCH-L1 (PMID 17144664).
  Ubiquitin fused C-terminal to tryptophan + H2O => Ubiquitin + Tryptophan; rate law Michaelis-Menten; pH 7.6, 25 °C; concentration(unknown compound) 1e-09 to 1e-06 M, Km(Ubiquitin fused C-terminal to tryptophan) 1.3e-07 M, kcat 0.03 s^-1, kcat/Km(Ubiquitin fused C-terminal to tryptophan) 1.97e+05 M^-1 s^-1
  Ubiquitin fused C-terminal to tryptophan + H2O => Tryptophan + Ubiquitin; rate law Michaelis-Menten; pH 7.6, 25 °C; concentration(unknown compound) 1e-09 to 1e-06 M, kcat/Km(Ubiquitin fused C-terminal to tryptophan) 3.9e+04 M^-1 s^-1, kcat 0.03 s^-1, Km(Ubiquitin fused C-terminal to tryptophan) 9e-07 M
  Ubiquitin fused C-terminal to tryptophan + H2O => Ubiquitin + Tryptophan
  Ubiquitin fused C-terminal to tryptophan + H2O => Tryptophan + Ubiquitin; rate law Michaelis-Menten; pH 7.6, 25 °C; concentration(unknown compound) 1e-09 to 1e-06 M, kcat/Km(Ubiquitin fused C-terminal to tryptophan) 2.7e+04 M^-1 s^-1, Km(Ubiquitin fused C-terminal to tryptophan) 1.1e-06 M, kcat 0.03 s^-1
  Ubiquitin fused C-terminal to tryptophan + H2O => Tryptophan + Ubiquitin; rate law Michaelis-Menten; pH 7.6, 25 °C; concentration(unknown compound) 1e-09 to 1e-06 M, Km(Ubiquitin fused C-terminal to tryptophan) 1e-07 M, kcat 0.02 s^-1, kcat/Km(Ubiquitin fused C-terminal to tryptophan) 3.08e+05 M^-1 s^-1
  H2O + Ubiquitin fused C-terminal to tryptophan => Tryptophan + Ubiquitin; rate law Michaelis-Menten; pH 7.6, 25 °C; kcat 0.09 s^-1, Km(Ubiquitin fused C-terminal to tryptophan) 3.1e-06 M, kcat/Km(Ubiquitin fused C-terminal to tryptophan) 2.8e+04 M^-1 s^-1, concentration(unknown compound) 1e-09 to 1e-06 M
  H2O + Ubiquitin fused C-terminal to tryptophan => Ubiquitin + Tryptophan; rate law Michaelis-Menten; pH 7.6, 25 °C; kcat 0.04 s^-1, concentration(unknown compound) 1e-09 to 1e-06 M, kcat/Km(Ubiquitin fused C-terminal to tryptophan) 1.19e+05 M^-1 s^-1, Km(Ubiquitin fused C-terminal to tryptophan) 3e-07 M
  H2O + Ubiquitin fused C-terminal to tryptophan => Tryptophan + Ubiquitin; rate law Michaelis-Menten; pH 7.6, 25 °C; Km(Ubiquitin fused C-terminal to tryptophan) 4e-07 M, kcat 0.03 s^-1, concentration(unknown compound) 1e-09 to 1e-06 M, kcat/Km(Ubiquitin fused C-terminal to tryptophan) 6.7e+04 M^-1 s^-1
  Ubiquitin fused C-terminal to tryptophan + H2O => Ubiquitin + Tryptophan; rate law Michaelis-Menten; pH 7.6, 25 °C; kcat 0.06 s^-1, kcat/Km(Ubiquitin fused C-terminal to tryptophan) 1e+05 M^-1 s^-1, concentration(unknown compound) 1e-09 to 1e-06 M, Km(Ubiquitin fused C-terminal to tryptophan) 5e-07 M
  H2O + Ubiquitin fused C-terminal to tryptophan => Tryptophan + Ubiquitin; rate law Michaelis-Menten; pH 7.6, 25 °C; Km(Ubiquitin fused C-terminal to tryptophan) 6e-07 M, kcat 0.05 s^-1, concentration(unknown compound) 1e-09 to 1e-06 M, kcat/Km(Ubiquitin fused C-terminal to tryptophan) 7.8e+04 M^-1 s^-1
  Ubiquitin fused C-terminal to tryptophan + H2O => Ubiquitin + Tryptophan; rate law Michaelis-Menten; pH 7.6, 25 °C; concentration(unknown compound) 1e-09 to 1e-06 M, Km(Ubiquitin fused C-terminal to tryptophan) 8e-06 M, kcat 0.03 s^-1, kcat/Km(Ubiquitin fused C-terminal to tryptophan) 3000 M^-1 s^-1
  Ubiquitin fused C-terminal to tryptophan + H2O => Ubiquitin + Tryptophan; rate law Michaelis-Menten; pH 7.6, 25 °C; kcat/Km(Ubiquitin fused C-terminal to tryptophan) 5.4e+04 M^-1 s^-1, Km(Ubiquitin fused C-terminal to tryptophan) 6e-07 M, concentration(unknown compound) 1e-09 to 1e-06 M, kcat 0.03 s^-1
  Ubiquitin fused C-terminal to tryptophan + H2O => Ubiquitin + Tryptophan; rate law Michaelis-Menten; pH 7.6, 25 °C; concentration(unknown compound) 1e-09 to 1e-06 M, kcat 0.01 s^-1, Km(Ubiquitin fused C-terminal to tryptophan) 5.8e-06 M, kcat/Km(Ubiquitin fused C-terminal to tryptophan) 2000 M^-1 s^-1
  Ubiquitin fused C-terminal to tryptophan + H2O => Ubiquitin + Tryptophan; rate law Michaelis-Menten; pH 7.6, 25 °C; concentration(unknown compound) 1e-09 to 1e-06 M, kcat/Km(Ubiquitin fused C-terminal to tryptophan) 6.3e+04 M^-1 s^-1, kcat 0.01 s^-1, Km(Ubiquitin fused C-terminal to tryptophan) 2e-07 M
  H2O + Ubiquitin fused C-terminal to tryptophan => Ubiquitin + Tryptophan; rate law Michaelis-Menten; pH 7.6, 25 °C; Km(Ubiquitin fused C-terminal to tryptophan) 1e-07 M, concentration(unknown compound) 1e-09 to 1e-06 M, kcat/Km(Ubiquitin fused C-terminal to tryptophan) 2.17e+05 M^-1 s^-1, kcat 0.01 s^-1
  H2O + Ubiquitin fused C-terminal to tryptophan => Ubiquitin + Tryptophan; rate law Michaelis-Menten; pH 7.6, 25 °C; Km(Ubiquitin fused C-terminal to tryptophan) 2e-06 M, kcat 0.0011 s^-1, concentration(unknown compound) 1e-09 to 1e-06 M, kcat/Km(Ubiquitin fused C-terminal to tryptophan) 1000 M^-1 s^-1
Homo sapiens: ubiquitinyl hydrolase 1 (EC 3.4.19.12), UCHL3 (P15374). Source: Substrate Recognition and Catalysis by UCH-L1 (PMID 17144664).
  Ubiquitin fused C-terminal to tryptophan + H2O => Tryptophan + Ubiquitin; rate law Michaelis-Menten; pH 7.6, 25 °C; concentration(unknown compound) 2e-12 to 2e-09 M, kcat 2.6 s^-1, Km(Ubiquitin fused C-terminal to tryptophan) 2e-07 M, kcat/Km(Ubiquitin fused C-terminal to tryptophan) 1.302e+07 M^-1 s^-1
  H2O + Ubiquitin fused C-terminal to tryptophan => Ubiquitin + Tryptophan; rate law Michaelis-Menten; pH 7.6, 25 °C; kcat 4 s^-1, Km(Ubiquitin fused C-terminal to tryptophan) 1.4e-06 M, concentration(unknown compound) 2e-12 to 2e-09 M, kcat/Km(Ubiquitin fused C-terminal to tryptophan) 2.75e+06 M^-1 s^-1
  H2O + Ubiquitin fused C-terminal to tryptophan => Tryptophan + Ubiquitin; rate law Michaelis-Menten; pH 7.6, 25 °C; Km(Ubiquitin fused C-terminal to tryptophan) 2.82e-05 M, kcat/Km(Ubiquitin fused C-terminal to tryptophan) 2.36e+05 M^-1 s^-1, concentration(unknown compound) 2e-12 to 2e-09 M, kcat 6.6 s^-1
  H2O + Ubiquitin fused C-terminal to tryptophan => Tryptophan + Ubiquitin; rate law Michaelis-Menten; pH 7.6, 25 °C; kcat/Km(Ubiquitin fused C-terminal to tryptophan) 1.491e+06 M^-1 s^-1, kcat 3.4 s^-1, Km(Ubiquitin fused C-terminal to tryptophan) 2.3e-06 M, concentration(unknown compound) 2e-12 to 2e-09 M
  Ubiquitin fused C-terminal to tryptophan + H2O => Tryptophan + Ubiquitin; rate law Michaelis-Menten; pH 7.6, 25 °C; concentration(unknown compound) 2e-12 to 2e-09 M, Km(Ubiquitin fused C-terminal to tryptophan) 1e-07 M, kcat 0.2 s^-1, kcat/Km(Ubiquitin fused C-terminal to tryptophan) 4.991e+06 M^-1 s^-1
  H2O + Ubiquitin fused C-terminal to tryptophan => Ubiquitin + Tryptophan; rate law Michaelis-Menten; pH 7.6, 25 °C; kcat 1.6 s^-1, kcat/Km(Ubiquitin fused C-terminal to tryptophan) 3.83e+06 M^-1 s^-1, Km(Ubiquitin fused C-terminal to tryptophan) 4e-07 M, concentration(unknown compound) 2e-12 to 2e-09 M
  Ubiquitin fused C-terminal to tryptophan + H2O => Tryptophan + Ubiquitin; rate law Michaelis-Menten; pH 7.6, 25 °C; kcat/Km(Ubiquitin fused C-terminal to tryptophan) 3.331e+06 M^-1 s^-1, concentration(unknown compound) 2e-12 to 2e-09 M, Km(Ubiquitin fused C-terminal to tryptophan) 7e-07 M, kcat 2.4 s^-1
  H2O + Ubiquitin fused C-terminal to tryptophan => Tryptophan + Ubiquitin; rate law Michaelis-Menten; pH 7.6, 25 °C; kcat 2.4 s^-1, concentration(unknown compound) 2e-12 to 2e-09 M, kcat/Km(Ubiquitin fused C-terminal to tryptophan) 3.23e+06 M^-1 s^-1, Km(Ubiquitin fused C-terminal to tryptophan) 8e-07 M
  H2O + Ubiquitin fused C-terminal to tryptophan => Ubiquitin + Tryptophan; rate law Michaelis-Menten; pH 7.6, 25 °C; kcat 4.6 s^-1, kcat/Km(Ubiquitin fused C-terminal to tryptophan) 9.6e+06 M^-1 s^-1, Km(Ubiquitin fused C-terminal to tryptophan) 5e-07 M, concentration(unknown compound) 2e-12 to 2e-09 M
  Ubiquitin fused C-terminal to tryptophan + H2O => Ubiquitin + Tryptophan; rate law Michaelis-Menten; pH 7.6, 25 °C; Km(Ubiquitin fused C-terminal to tryptophan) 1.1e-06 M, kcat 6.7 s^-1, concentration(unknown compound) 2e-12 to 2e-09 M, kcat/Km(Ubiquitin fused C-terminal to tryptophan) 6.36e+06 M^-1 s^-1
  H2O + Ubiquitin fused C-terminal to tryptophan => Ubiquitin + Tryptophan; rate law Michaelis-Menten; pH 7.6, 25 °C; kcat/Km(Ubiquitin fused C-terminal to tryptophan) 4.62e+05 M^-1 s^-1, concentration(unknown compound) 2e-12 to 2e-09 M, Km(Ubiquitin fused C-terminal to tryptophan) 1.98e-05 M, kcat 9.2 s^-1
  H2O + Ubiquitin fused C-terminal to tryptophan => Tryptophan + Ubiquitin; rate law Michaelis-Menten; pH 7.6, 25 °C; concentration(unknown compound) 2e-12 to 2e-09 M, kcat/Km(Ubiquitin fused C-terminal to tryptophan) 2.27e+06 M^-1 s^-1, kcat 4.4 s^-1, Km(Ubiquitin fused C-terminal to tryptophan) 1.9e-06 M
  H2O + Ubiquitin fused C-terminal to tryptophan => Ubiquitin + Tryptophan; rate law Michaelis-Menten; pH 7.6, 25 °C; kcat/Km(Ubiquitin fused C-terminal to tryptophan) 5.47e+05 M^-1 s^-1, concentration(unknown compound) 2e-12 to 2e-09 M, Km(Ubiquitin fused C-terminal to tryptophan) 1.04e-05 M, kcat 5.7 s^-1
  Ubiquitin fused C-terminal to tryptophan + H2O => Tryptophan + Ubiquitin; rate law Michaelis-Menten; pH 7.6, 25 °C; concentration(unknown compound) 2e-12 to 2e-09 M, Km(Ubiquitin fused C-terminal to tryptophan) 4.5e-06 M, kcat/Km(Ubiquitin fused C-terminal to tryptophan) 6.5e+04 M^-1 s^-1, kcat 0.3 s^-1
  H2O + Ubiquitin fused C-terminal to tryptophan => Ubiquitin + Tryptophan; rate law Michaelis-Menten; pH 7.6, 25 °C; Km(Ubiquitin fused C-terminal to tryptophan) 4e-07 M, kcat/Km(Ubiquitin fused C-terminal to tryptophan) 7.27e+06 M^-1 s^-1, kcat 2.9 s^-1, concentration(unknown compound) 2e-12 to 2e-09 M
  H2O + Ubiquitin fused C-terminal to tryptophan => Ubiquitin + Tryptophan; rate law Michaelis-Menten; pH 7.6, 25 °C; kcat/Km(Ubiquitin fused C-terminal to tryptophan) 1.594e+06 M^-1 s^-1, concentration(unknown compound) 2e-12 to 2e-09 M, Km(Ubiquitin fused C-terminal to tryptophan) 1.1e-06 M, kcat 1.7 s^-1